Organism: Kineococcus radiotolerans (strain ATCC BAA-149 / DSM 14245 / SRS30216)

Member: Thymidylate synthase, gene thyA (Krad_4439), UniProt A6WGF9, EC 2.1.1.45
  dUMP + (6R)-5,10-methylene-5,6,7,8-tetrahydrofolate = 7,8-dihydrofolate + dTMP [RHEA:12104]
  Location: Cytoplasm
  Evidence for the pathway: by sequence model

Pathway: dTTP biosynthesis (pyrimidine metabolism) in Kineococcus radiotolerans (strain ATCC BAA-149 / DSM 14245 / SRS30216).
